Pathway figure: Schematic overview of the network of enriched pathways related to HIV disease progression
Paper: Genome-wide analysis of primary CD4+ and CD8+ T cell transcriptomes shows evidence for a network of enriched pathways associated with HIV disease. Jing Qin Wu, et al. Retrovirology. 2011;8:18-18. PMC3068086, Figure 7
Automatic matches of the figure's words to Homo sapiens gene names (unchecked): BAX, BAD, CASP3

Caption: Schematic overview of the network of enriched pathways related to HIV disease progression. HIV accessory proteins and side effects of therapy could lead to the impaired activity of electron transport chain complex I, which results in mitochondrial dysfunction. As a compensatory effect, OXPHOS pathway (electron transport chain and ATP synthase) is up-regulated as indicated by the red arrow. Along with the OXPHOS pathway, the TCA cycle supplying NADH to OXPHOS, and a wide range of metabolic pathways (carbohydrate, fatty acid, protein, and amino acid metabolism pathways) furnishing substrates to the TCA cycle are coordinately up-regulated. In addition, mitochondrial dysfunction leads to cell apoptosis mediated by the activation of mitochondrial membrane pore-forming proteins, such as BAX and BAD. Pores generated in the mitochondrial membranes allow the release of the pro-apoptotic proteins cytochrome c, which binds to APAF and hence activates CASP9 leading to the caspase cascade resulting in apoptosis. G2 arrest and DNA damage signaling could also activate BAX leading to mitochondria-mediated apoptosis. On the other hand, AKT could prevent apoptosis by either inhibiting BAD or CASP9 activation or preventing FOXO factors from relocating to the nucleus.
